Pyrimidine metabolism (deoxyribonucleotide de novo biosynthesis) in Acetobacter pomorum
Subsystem of Ankrah2021 - Genome scale metabolic model of Drosophila gut microbe Acetobacter pomorum (BioModels MODEL2002040003), a genome-scale metabolic model of Acetobacter pomorum. It holds 6 reactions and 6 genes.

- ADP + dCTP <-> ATP + dCDP in the cytoplasm. Nucleoside-diphosphate kinase (ATP:dCDP) (EC 2.7.4.6), encoded by ApDm4_1049.
- ATP + dTMP <-> ADP + dTDP in the cytoplasm. DTMP kinase (EC 2.7.4.9), encoded by ApDm4_0674.
- ATP + dTDP <-> ADP + dTTP in the cytoplasm. Nucleoside-diphosphate kinase (ATP:dTDP) (EC 2.7.4.6), encoded by ApDm4_1049.
- Reduced thioredoxin + UDP -> dUDP + H2O + Oxidized thioredoxin in the cytoplasm. Ribonucleoside-diphosphate reductase (UDP) (EC 1.17.4.1), encoded by ApDm4_0761 or ApDm4_0762.
- ATP + dUDP <-> ADP + dUTP in the cytoplasm. Nucleoside-diphosphate kinase (ATP:dUDP) (EC 2.7.4.6), encoded by ApDm4_1049.
- dUTP + H2O -> dUMP + H+ + Diphosphate in the cytoplasm. DUTP diphosphatase (EC 3.6.1.23), encoded by ApDm4_0579 or ApDm4_0681.

Genes: ApDm4_1049, ApDm4_0674, ApDm4_0761, ApDm4_0762, ApDm4_0579, ApDm4_0681